Pathway figure: Ethylene Glycol Intoxication Requiring ECMO Support
Paper: Ethylene Glycol Intoxication Requiring ECMO Support. Raphael Rosen, et al. Case Rep Crit Care. 2021;2021:5545351. PMC8497150, F1

Caption: Ethylene glycol is metabolized via ADH to glycolaldehyde. Fomepizole and ethanol are competitive antagonists of ADH. The metabolic pathway leading from ethylene glycol to oxalate is shown. ADH: alcohol dehydrogenase; ALDH: aldehyde dehydrogenase; GO: glycolate oxidase; GR: glycolate reductase; LDH5: lactate dehydrogenase 5.
